Maribavir (JAN/USAN/INN)
KEGG drug D04859
Also called: Camvia (TN); Livtencity (TN)

Properties
* Formula: C15H19Cl2N3O4
* Exact mass: 375.0753
* Mol weight: 376.23

Efficacy
* Antiviral, Protein kinase inhibitor

Diseases
* Cytomegalovirus infection

Targets
* HCMV tegument serine/threonine protein kinase

Metabolism
* Enzyme: CYP3A4; CYP1A2

Class
* Antiviral
* DG01937  Anti-cytomegalovirus agent
* Metabolizing enzyme substrate
* DG01892  CYP1A2 substrate
* DG01633  CYP3A/CYP3A4 substrate
* DG02913  CYP3A4 substrate

Classification
* Anatomical Therapeutic Chemical (ATC) classification > J ANTIINFECTIVES FOR SYSTEMIC USE > J05 ANTIVIRALS FOR SYSTEMIC USE > J05A DIRECT ACTING ANTIVIRALS > J05AX Other antivirals > J05AX10 Maribavir
* USP drug classification > Antivirals > Anti-cytomegalovirus (CMV) Agents > Maribavir
* Therapeutic category of drugs in Japan > 6  Agents against pathologic organisms and parasites > 62  Chemotherapeutics > 625  Antivirals > 6250  Antivirals
* Drug groups > Antiviral > DG01937  Anti-cytomegalovirus agent
* Drug groups > Metabolizing enzyme substrate > DG01892  CYP1A2 substrate
* Drug groups > Metabolizing enzyme substrate > DG01633  CYP3A/CYP3A4 substrate > DG02913  CYP3A4 substrate
* Drug classes > Antiviral > DG01937  Anti-cytomegalovirus agent
* Antimicrobials > Antivirals > Genome replication inhibitor > Other inhibitor
* New drug approvals in the USA [br08319.html] > New molecular entities and new therapeutic biological products
* New drug approvals in Europe [br08329.html] > European public assessment reports (EPAR) authorised medicine
* New drug approvals in the USA, Europe and Japan [br08328.html] > Approval dates by FDA, EMA and PMDA
* Drug metabolizing enzymes and transporters [br08309.html] > Drug metabolizing enzymes

Comment
* L-ribofuranosyl nucleoside
* Treatment of cytomegalovirus infections
* Therapeutic category: 6250
* ATC code: J05AX10
* Product: D04859<JP/US>

Cross-references
* CAS: 176161-24-3
* PubChem: 47206634
* LigandBox: D04859
* J-GLOBAL: J1.159.817J
